EC 6.1.1.4: leucine-tRNA ligase (BRENDA) (part 10 of 14)
Reaction: ATP + L-leucine + tRNALeu = AMP + diphosphate + L-leucyl-tRNALeu

Variants (continued):
- A3243G (respiratory chain defects in A3243G mutant cells is suppressed by overexpressing human mitochondrial leucyl-tRNA synthetase. The rates of oxygen consumption in suppressed cells are directly proportional to the levels of leucyl-tRNA synthetase. 15fold higher levels of leucyl-tRNA synthetase results in wild-type respiratory chain function. The suppressed cells have increased steady-state levels of tRNA(Leu(UUR)) and up to 3fold higher steady-state levels of mitochondrial translation products, but do not have rates of protein synthesis above those in parental mutant cells); Homo sapiens [Park 2008]
- A525S (site-directed mutagenesis, the mutant shows altered kinetics and reduced catalytic efficiency in the aminoacylation reaction compared to the wild-type enzyme); Homo sapiens [Huang 2014]
- C159A (site-directed mutagenesis, structure comparison with the wild-type); Escherichia coli [Kumar 2015]
- C176A (site-directed mutagenesis, structure comparison with the wild-type); Escherichia coli [Kumar 2015]
- C179A (site-directed mutagenesis, structure comparison with the wild-type); Escherichia coli [Kumar 2015]
- C527E (site-directed mutagenesis, the mutant shows altered kinetics and reduced catalytic efficiency in the aminoacylation reaction compared to the wild-type enzyme); Homo sapiens [Huang 2014]
- D121A (site-directed mutagenesis, mutant steady-state leucine activation kinetics compared to the wild-type enzyme, overview); Pyrococcus horikoshii [Zhou 2010a]
- D173A (site-directed mutagenesis, mutant kinetics compared to the wild-type enzyme, overview); Giardia intestinalis [Zhou 2010a]
- D250A (site-directed mutagenesis, the mutant shows altered kinetics and reduced catalytic efficiency in the aminoacylation reaction compared to the wild-type enzyme); Homo sapiens [Huang 2014]
- D250E (site-directed mutagenesis, the mutant shows slightly altered kinetics and slightly reduced catalytic efficiency in the aminoacylation reaction compared to the wild-type enzyme); Homo sapiens [Huang 2014]
- D250N (site-directed mutagenesis, the mutant shows altered kinetics and reduced catalytic efficiency in the aminoacylation reaction compared to the wild-type enzyme); Homo sapiens [Huang 2014]
- D250R (site-directed mutagenesis, inactive mutant); Homo sapiens [Huang 2014]
- D251W (site-directed mutagenesis, editing site mutant, the substrate specificity and charging fidelity is retained); Escherichia coli [Zhai 2007]
- D252R (site-directed mutagenesis, inactive mutant); Homo sapiens [Huang 2014]
- D332A (site-directed mutagenesis); Pyrococcus horikoshii [Zhou 2010a]
- D332A (unlike the wild-type enzyme the mutant enzyme synthesizes the incorrect product Ile-tRNALeu, unlike the wild-type enzyme, the mutant enzyme cannot deacylate Ile-tRNALeu); Pyrococcus horikoshii [Fukunaga 2005]
- D342A (site-directed mutagenesis, the mutant shows altered deacylation activity with amino acids norvaline, isoleucine, and leucine compared to the wild-type enzyme, overview); Escherichia coli [Dulic 2018]
- D345A (mutation of the highly conserved Asp residue, located in the CP1 domain, is responsible for editing mechanism, slightly reduced activity with L-leucine, mutant mischarges tRNALeu with isoleucine); Escherichia coli [Lincecum 2003]
- D345A (site-directed mutagenesis, the mutant shows altered deacylation activity with amino acids norvaline, isoleucine, and leucine compared to the wild-type enzyme, overview); Escherichia coli [Dulic 2018]
- D345A (site-directed mutagenesis, the mutation in the isolated CP1-domain abolishes hydrolytic post-transfer editing activity); Escherichia coli [Betha 2007]
- D347A (mutation of the highly conserved Asp residue, located in the CP1 domain, is responsible for editing mechanism, slightly reduced activity with L-leucine, mutant mischarges tRNALeu with isoleucine); Thermus thermophilus [Lincecum 2003]
- D357A (site-directed mutagenesis, the mutant shows reduced activity and abolished editing activity and misaminoacylated isoleucine to tRNALeu compared to the wild-type enzyme); Saccharomyces cerevisiae [Karkhanis 2006]
- D373A (mutant defective in post-transfer editing function); Aquifex aeolicus [Zhu 2009]
- D399A (40fold increase in Km for leucine activation. Mutation eliminates Ile-tRNALeu deacylation activity); Homo sapiens [Pang 2009]
- D399A (site-directed mutagenesis, tRNA selectivity compared to the wild-type enzyme); Homo sapiens [Chen 2011]
- D399K (mutant is resitant to inhibitor 5-fluoro-2,1-benzoxaborol-1(3H)-ol but more sensitive to norvaline inhibition); Homo sapiens [Yao 2008a]
- D418R (mutant is significantly resistant to inhibitor AN-2690. Mutant aminoacylation of yctRNALeu is not different from wild-type ycLeuRS. Growth rate is similar to wild-type. Growth rate is moderately inhibited in medium containing a large excess of norvaline and reduced leucine); Saccharomyces cerevisiae [Yao 2008a]
- D419A (mutant is significantly resistant to inhibitor AN-2690. Mutant aminoacylation of yctRNALeu is not different from wild-type ycLeuRS. Growth rate is similar to wild-type. Mutant D419A shows mischarging capacity with Ile. Growth rate is severly inhibited in medium containing a large excess of norvaline and reduced leucine); Saccharomyces cerevisiae [Yao 2008a]
- D419A (mutation of the highly conserved Asp residue, located in the CP1 domain, is responsible for editing mechanism, slightly reduced activity with L-leucine, mutant mischarges tRNALeu with isoleucine); Saccharomyces cerevisiae [Lincecum 2003]
- D444A (site-directed mutagenesis, mutant kinetics compared to the wild-type enzyme, overview); Giardia intestinalis [Zhou 2010a]
- D444A (site-directed mutagenesis, the mutant shows reduced activity compared to the wild-type enzyme); Giardia intestinalis [Zhou 2010b]
- D444E (site-directed mutagenesis); Giardia intestinalis [Zhou 2010b]
- D528R (site-directed mutagenesis, the mutant shows altered kinetics, reduced catalytic efficiency in the aminoacylation reaction, and 85% reduced amino acid activation activity compared to the wild-type enzyme); Homo sapiens [Huang 2014]
- D588A (kcat/Km: 0.57 (ATP), 0.37 (Leu), mutant displays lower amino acid activation and aminoacylation activities than wild-type); Giardia intestinalis [Zhou 2008]
- D603A (kcat/Km: 0.91 (ATP), 0.94 (Leu), similar activity compared to wild-type); Giardia intestinalis [Zhou 2008]
- D98A (site-directed mutagenesis, mutant steady-state leucine activation kinetics compared to the wild-type enzyme, overview); Pyrococcus horikoshii [Zhou 2010a]
- deletion of the last 36 residues of the alpha-subunit is deleterious for tRNA charging, resulting in an inactive mutant, the monomeric mutants containing the alpha-subunit have activities comparable to the wild-type enzyme, while the heterodimeric enzymes show very low activity; Aquifex aeolicus [Zhao 2003]
- DELTA270-530 (deletion of the CP1 domain shows that the mutant is not able to rescue LeuRS knock-out strain); Saccharomyces cerevisiae [Yao 2008a]
- DELTA314-319 (deletion of the T-rich region shows that the mutant is able to rescue LeuRS knock-out strain with a grwoth rate similar to wild-type); Saccharomyces cerevisiae [Yao 2008a]
- DELTA581-617 (deletion of the CP2 domain, an insertion domain called connective peptide 2, of Giardia lamblia LeuRS shows that the CP2 domain is indispensable for amino acid activation, post-transfer editing and contributes to LeuRS-tRNALeu binding affinity. CP2 domain of Pyrococcus horikoshii LeuRS but not that of Escherichia coli LeuRS can partially restore amino acid activation and post-transfer editing functions suggesting that the functions of the CP2 domain are dependent on its location in the primary sequence of LeuRS); Giardia intestinalis [Zhou 2008]
- DELTA788-798 (partial deletion of the C-terminal domain peptide linker shows that as the length of the peptide linker decreases, aminoacylation activity decreases. This mutant shows almost no aminoacylation activity. Mutant shows reduced deacylation activity against mischarged Ile-tRNALeu); Escherichia coli [Hsu 2008]
- DELTA790-798 (partial deletion of the C-terminal domain peptide linker shows that as the length of the peptide linker decreases, aminoacylation activity decreases. Mutant shows reduced deacylation activity against mischarged Ile-tRNALeu); Escherichia coli [Hsu 2008]
- DELTA792-798 (partial deletion of the C-terminal domain peptide linker shows that as the length of the peptide linker decreases, aminoacylation activity decreases. Mutant retains significant deacylation activity against mischarged Ile-tRNALeu); Escherichia coli [Hsu 2008]
- DELTA793 (single-site deletion at the more flexible end of the peptide linker: no significant change in aminoacylation activity); Escherichia coli [Hsu 2008]
- DELTA794 (single-site deletion at the more flexible end of the peptide linker: no significant change in aminoacylation activity); Escherichia coli [Hsu 2008]
- DELTA794-798 (partial deletion of the C-terminal domain peptide linker shows that as the length of the peptide linker decreases, aminoacylation activity decreases. Mutant retains significant deacylation activity against mischarged Ile-tRNALeu); Escherichia coli [Hsu 2008]
- DELTA795 (single-site deletion at the more flexible end of the peptide linker: no significant change in aminoacylation activity); Escherichia coli [Hsu 2008]
- DELTA795-796 (two-site deletion at the more flexible end of the peptide linker: no significant change in aminoacylation activity); Escherichia coli [Hsu 2008]
- DELTA795-798 (partial deletion of the C-terminal domain peptide linker shows that as the length of the peptide linker decreases, aminoacylation activity decreases. Mutant retains significant deacylation activity against mischarged Ile-tRNALeu); Escherichia coli [Hsu 2008]
- DELTA796 (single-site deletion at the more flexible end of the peptide linker: no significant change in aminoacylation activity); Escherichia coli [Hsu 2008]
- DELTA796-798 (partial deletion of the C-terminal domain peptide linker shows that as the length of the peptide linker decreases, aminoacylation activity decreases. Mutant retains significant deacylation activity against mischarged Ile-tRNALeu); Escherichia coli [Hsu 2008]
- DELTA796-798 (two-site deletion at the more flexible end of the peptide linker: mutant exhibits lower aminoacylation activity compared to wild-type); Escherichia coli [Hsu 2008]
- DELTA797 (single-site deletion at the more flexible end of the peptide linker: no significant change in aminoacylation activity); Escherichia coli [Hsu 2008]
- DELTA797-798 (two-site deletion at the more flexible end of the peptide linker: mutant exhibits lower aminoacylation activity compared to wild-type); Escherichia coli [Hsu 2008]
- DELTA819-828 (deletion of the C-terminal domain peptide linker stimulates aminoacylation and editing activity shows that as the length of the peptide linker decreases, aminoacylation activity decreases. Mutant retains significant deacylation activity against mischarged Ile-tRNALeu); Saccharomyces cerevisiae [Hsu 2008]
- E113A (site-directed mutagenesis, mutant steady-state leucine activation kinetics compared to the wild-type enzyme, overview); Pyrococcus horikoshii [Zhou 2010a]
- E114A (site-directed mutagenesis, mutant steady-state leucine activation kinetics compared to the wild-type enzyme, overview); Pyrococcus horikoshii [Zhou 2010a]
- E165A (site-directed mutagenesis, mutant kinetics compared to the wild-type enzyme, overview); Giardia intestinalis [Zhou 2010a]
- E167A (site-directed mutagenesis, the mutant shows defects in leucine activation, mutant kinetics compared to the wild-type enzyme, overview); Giardia intestinalis [Zhou 2010a]
- E184A (the mutant performs the activities of amino acid activation, aminoacylation and deacylation of mischarged tRNAs as well as the native enzyme); Escherichia coli [Tan 2013]
- E184R (the mutant performs the activities of amino acid activation, aminoacylation and deacylation of mischarged tRNAs as well as the native enzyme. The substitution specifically inhibits tRNA-dependent pre-transfer editing); Escherichia coli [Tan 2013]
- E184R/T252R (the mutant performs the activities of amino acid activation, aminoacylation and deacylation of mischarged tRNAs as well as the native enzyme); Escherichia coli [Tan 2013]
- E292A (unaltered specific activity in amino acid activation reaction, 61% reduced aminoacylation activity compared to the wild-type); Escherichia coli [Du 2003]
- E292D (unaltered specific activity in amino acid activation reaction, 53% reduced aminoacylation activity compared to the wild-type); Escherichia coli [Du 2003]
- E292F (unaltered specific activity in amino acid activation reaction, 60% reduced aminoacylation activity compared to the wild-type); Escherichia coli [Du 2003]
- E292K (unaltered specific activity in amino acid activation reaction, 85% reduced aminoacylation activity compared to the wild-type); Escherichia coli [Du 2003]
- E292Q (unaltered specific activity in amino acid activation reaction, 54% reduced aminoacylation activity compared to the wild-type); Escherichia coli [Du 2003]
- E292S (unaltered specific activity in amino acid activation reaction, 66% reduced aminoacylation activity compared to the wild-type); Escherichia coli [Du 2003]
- E298A (activity similar to wild-type); Giardia intestinalis [Zhou 2009b]
- E797GGG (mutant shows no altered aminoacylation activity compared to wild-type); Escherichia coli [Hsu 2008]
- E797PPP (mutant shows no altered aminoacylation activity compared to wild-type); Escherichia coli [Hsu 2008]
- F119A (site-directed mutagenesis, mutant steady-state leucine activation kinetics compared to the wild-type enzyme, overview); Pyrococcus horikoshii [Zhou 2010a]
- F171A (site-directed mutagenesis, inactive mutant); Giardia intestinalis [Zhou 2010a]
- F50A/Y52A (site-directed mutagenesis, the leucine-binding deficient LRS mutant also activates Vps34, but to a lesser degree and in a leucine-independent manner); Homo sapiens [Yoon 2016]
- G225P (abolishes tRNA leucylation due to a defect in leucine activation, decrease in deacylation of Ile-tRNALeu); Escherichia coli [Mascarenhas 2009]
- G229P (increased aminoacylation activity compared to the wild-type, mutant deacylates Ile-tRNALeu similar to wild-type); Escherichia coli [Mascarenhas 2009]
- G229P/T252A (double mutant rescues leucylation activity to levels comparable to wild-type and retains deacylation activity of LeutRNALeu that is characteristic of the T252A mutation); Escherichia coli [Mascarenhas 2009]
- G237D (mutation in beta-subunit, the ratio of turnover-number to Km-value is 1.7fold higher than the wild-type ratio); Aquifex aeolicus [Zheng 2004]
- G245A (site-directed mutagenesis, the mutant shows altered kinetics and reduced catalytic efficiency in the aminoacylation reaction compared to the wild-type enzyme); Homo sapiens [Huang 2014]
- G245D (site-directed mutagenesis, the mutant shows altered kinetics and 50% reduced catalytic efficiency in the aminoacylation reaction compared to the wild-type enzyme); Homo sapiens [Huang 2014]
- G245P (site-directed mutagenesis, inactive mutant); Homo sapiens [Huang 2014]
- G245R (site-directed mutagenesis, the mutant shows altered kinetics and 50% reduced catalytic efficiency in the aminoacylation reaction compared to the wild-type enzyme); Homo sapiens [Huang 2014]
- G407P (aminoacylates tRNALeu and decylates Ile-tRNALeu as well as wild-type); Escherichia coli [Mascarenhas 2009]
- G409P (increased aminoacylation activity compared to the wild-type, mutant deacylates Ile-tRNALeu similar to wild-type); Escherichia coli [Mascarenhas 2009]
- G409P/T252A (double mutant fails to rescue the T252A mutation in LeuRS); Escherichia coli [Mascarenhas 2009]
- H251D (site-directed mutagenesis, inactive mutant); Homo sapiens [Huang 2014]
- I104A (site-directed mutagenesis, mutant steady-state leucine activation kinetics compared to the wild-type enzyme, overview); Pyrococcus horikoshii [Zhou 2010a]
- I115A (site-directed mutagenesis, mutant steady-state leucine activation kinetics compared to the wild-type enzyme, overview); Pyrococcus horikoshii [Zhou 2010a]
- K100A (site-directed mutagenesis, mutant steady-state leucine activation kinetics compared to the wild-type enzyme, overview); Pyrococcus horikoshii [Zhou 2010a]
- K100A/Y105A (site-directed mutagenesis, mutant steady-state leucine activation kinetics compared to the wild-type enzyme, overview); Pyrococcus horikoshii [Zhou 2010a]
- K100A/Y109A (site-directed mutagenesis, mutant steady-state leucine activation kinetics compared to the wild-type enzyme, overview); Pyrococcus horikoshii [Zhou 2010a]
- K139A (site-directed mutagenesis, mutant kinetics compared to the wild-type enzyme, overview); Giardia intestinalis [Zhou 2010a]
- K141A (site-directed mutagenesis, mutant kinetics compared to the wild-type enzyme, overview); Giardia intestinalis [Zhou 2010a]
- K142A (site-directed mutagenesis, mutant kinetics compared to the wild-type enzyme, overview); Giardia intestinalis [Zhou 2010a]
- K144A (site-directed mutagenesis, mutant kinetics compared to the wild-type enzyme, overview); Giardia intestinalis [Zhou 2010a]
- K148A (site-directed mutagenesis, mutant kinetics compared to the wild-type enzyme, overview); Giardia intestinalis [Zhou 2010a]
- K152A (site-directed mutagenesis, the mutant shows defects in leucine activation, mutant kinetics compared to the wild-type enzyme, overview); Giardia intestinalis [Zhou 2010a]
- K166A (site-directed mutagenesis, mutant kinetics compared to the wild-type enzyme, overview); Giardia intestinalis [Zhou 2010a]
- K170A (site-directed mutagenesis, mutant kinetics compared to the wild-type enzyme, overview); Giardia intestinalis [Zhou 2010a]
- K238A (mutation in beta-subunit, the ratio of turnover-number to Km-value is 2.4fold higher than the wild-type ratio); Aquifex aeolicus [Zheng 2004]
- K299A (activity similar to wild-type); Giardia intestinalis [Zhou 2009b]
- K303A (activity similar to wild-type); Giardia intestinalis [Zhou 2009b]
- K404Y (mutant is significantly resistant to inhibitor AN-2690. Mutant aminoacylation of yctRNALeu is not different from wild-type ycLeuRS. Growth rate is similar to wild-type. Growth rate is moderately inhibited in medium containing a large excess of norvaline and reduced leucine); Saccharomyces cerevisiae [Yao 2008a]
- K452A (site-directed mutagenesis, the mutation has only a minimal effect on aminoacylation activity, the Km values is not significantly altered compared to wild-type); Mesomycoplasma mobile [Yan 2015]
- K452E (site-directed mutagenesis, the mutation has only a minimal effect on aminoacylation activity, the Km values is not significantly altered compared to wild-type); Mesomycoplasma mobile [Yan 2015]
- K587A (kcat/Km: 0.43 (ATP), 0.42 (Leu), mutant displays lower amino acid activation and aminoacylation activities than wild-type); Giardia intestinalis [Zhou 2008]
- K598A the mutation simultaneously reduces the tRNA-binding strength and aminoacylation and editing capacities of the enzyme's leucine-specific domain; Mesomycoplasma mobile [Yan 2013]
- K599A (site-directed mutagenesis, the mutation of the residue in the alpha-subunit involved in catalysis only slightly affects the enzyme activity); Aquifex aeolicus [Ma 2006]
- K599A/K600A (site-directed mutagenesis, the mutation of the residue in the alpha-subunit involved in catalysis only slightly affects the enzyme activity); Aquifex aeolicus [Ma 2006]
- K599A/K600A/K605A/K606A (site-directed mutagenesis, the mutation of the residue in the alpha-subunit involved in catalysis only slightly affects the enzyme activity); Aquifex aeolicus [Ma 2006]
- K600A (site-directed mutagenesis, the mutation of the residue in the alpha-subunit involved in catalysis only slightly affects the enzyme activity); Aquifex aeolicus [Ma 2006]
- K600F (the mutation leads to altered catalytic efficiency and perturbations to the discrimination of leucine and isoleucine and affects tRNA recognition and aminoacylation, the mutant demonstrates a 9fold decrease in its ability to distinguish between leucine and isoleucine effectively, the activity is reduced compared to the wild-type enzyme); Homo sapiens [Lue 2007]
- K600L (the mutation leads to altered catalytic efficiency and perturbations to the discrimination of leucine and isoleucine and affects tRNA recognition and aminoacylation, the mutant demonstrates an 11fold increase in its ability to distinguish between leucine and isoleucine effectively, the activity is reduced compared to the wild-type enzyme); Homo sapiens [Lue 2007]
- K600R (the mutation leads to altered catalytic efficiency and perturbations to the discrimination of leucine and isoleucine and affects tRNA recognition and aminoacylation, the mutant shows a slight decrease in activity compared to the wild-type enzyme); Homo sapiens [Lue 2007]
- K605A (site-directed mutagenesis, the mutation of the residue in the alpha-subunit involved in catalysis only slightly affects the enzyme activity); Aquifex aeolicus [Ma 2006]
- K605A/K606A (site-directed mutagenesis, the mutation of the residue in the alpha-subunit involved in catalysis only slightly affects the enzyme activity); Aquifex aeolicus [Ma 2006]
- K606A (mutant shows a complete loss of amino acid activation, aminoacylation and post-transfer editing activities); Giardia intestinalis [Zhou 2008]
- K606A (site-directed mutagenesis, the mutation of the residue in the alpha-subunit involved in catalysis only slightly affects the enzyme activity); Aquifex aeolicus [Ma 2006]
- K606D (kcat/Km: 0.86 (ATP), 0.83 (Leu), similar leucine activation and post-transfer editing activities compared to wild-type); Giardia intestinalis [Zhou 2008]
- K606E (kcat/Km: 0.90 (ATP), 0.99 (Leu), no difference in leucine activation and post-transfer editing activities compared to wild-type); Giardia intestinalis [Zhou 2008]
- K606L (kcat/Km: 0.85 (ATP), 0.98 (Leu), similar leucine activation and post-transfer editing activities compared to wild-type); Giardia intestinalis [Zhou 2008]
- K606R (kcat/Km: 0.98 (ATP), 0.99 (Leu), no difference in leucine activation and post-transfer editing activities compared to wild-type); Giardia intestinalis [Zhou 2008]
- K671A (site-directed mutagenesis, the mutation does no affect the catalytic efificiency); Escherichia coli [Yan 2015]
- K692A (site-directed mutagenesis, the mutation has no effect on tRNA charging activity); Pyrococcus horikoshii [Yan 2015]
- K696A (site-directed mutagenesis, the mutant shows a highly reduced kcat value compared to wild-type, while the Km value is 3fold increased); Pyrococcus horikoshii [Yan 2015]
- K699A (site-directed mutagenesis, the mutation has no effect on tRNA charging activity); Pyrococcus horikoshii [Yan 2015]
- K809A (site-directed mutagenesis, the mutant shows decreased activity compared to the wild-typ enzyme); Escherichia coli [Hsu 2006]
- K846A (site-directed mutagenesis, the mutant shows increased activity compared to the wild-typ enzyme); Escherichia coli [Hsu 2006]
- K846A/K853A (site-directed mutagenesis, the mutant shows decreased activity compared to the wild-typ enzyme); Escherichia coli [Hsu 2006]
- K846E (site-directed mutagenesis, the mutant shows similar activity compared to the wild-typ enzyme); Escherichia coli [Hsu 2006]
- K846E/K853E (site-directed mutagenesis, the mutant shows decreased activity compared to the wild-typ enzyme); Escherichia coli [Hsu 2006]
- K853A (site-directed mutagenesis, the mutant shows unaltered activity compared to the wild-typ enzyme); Escherichia coli [Hsu 2006]
- K853E (site-directed mutagenesis, the mutant shows increased activity compared to the wild-typ enzyme); Escherichia coli [Hsu 2006]
- L283F (mutation in beta-subunit, the ratio of turnover-number to Km-value is 2fold higher than the wild-type ratio); Aquifex aeolicus [Zheng 2004]
- L570F (the mutation leads to altered catalytic efficiency and perturbations to the discrimination of leucine and isoleucine and affects tRNA recognition and aminoacylation, it shows a catalytic turnover for isoleucine decreased by a factor of 2, L570F has an 11fold higher Km for leucine compared to the wild-type enzyme, the activity is reduceDdcompared to the wild-type enzyme); Escherichia coli [Lue 2007]
- L570K (the mutation leads to altered catalytic efficiency and perturbations to the discrimination of leucine and isoleucine and affects tRNA recognition and aminoacylation, it shows a catalytic turnover for isoleucine decreased by a factor of 2, L570F has an 11fold higher Km for leucine compared to the wild-type enzyme, the activity is reduced compared to the wild-type enzyme); Escherichia coli [Lue 2007]
- L570R (the mutation leads to altered catalytic efficiency and perturbations to the discrimination of leucine and isoleucine and affects tRNA recognition and aminoacylation, it shows a catalytic turnover for isoleucine decreased by a factor of 2, L570R has a 4fold stronger binding affinity for leucine compared to the wild-type enzyme, the activity is reduce compared to the wild-type enzyme); Escherichia coli [Lue 2007]
- L854A (site-directed mutagenesis, the mutant shows increased activity compared to the wild-typ enzyme); Escherichia coli [Hsu 2006]
- L855A (site-directed mutagenesis, the mutant shows decreased activity compared to the wild-typ enzyme); Escherichia coli [Hsu 2006]
- L949A (the mutant shows 9.5% activity compared to the wild type enzyme); Mycobacterium tuberculosis [Hu 2013]
- L949K (the mutant shows 2.6% activity compared to the wild type enzyme); Mycobacterium tuberculosis [Hu 2013]
- L964A (the mutant shows 85% activity compared to the wild type enzyme); Mycobacterium tuberculosis [Hu 2013]
- L964K (the mutant shows 8.6% activity compared to the wild type enzyme); Mycobacterium tuberculosis [Hu 2013]
- M159A (mutation in beta-subunit, the ratio of turnover-number to Km-value is 80% of the wild-type value); Aquifex aeolicus [Zheng 2004]
- M160N (mutation in beta-subunit, the ratio of turnover-number to Km-value is 2.4fold higher than the wild-type ratio); Aquifex aeolicus [Zheng 2004]
- M328K (7% increased activity compared to the wild-type); Escherichia coli [Chen 2001]
- M336A (site-directed mutagenesis, editing site mutant, the mutant shows a small increase in leucine editing activity); Escherichia coli [Zhai 2007]
- M336F/T252A (site-directed mutagenesis, editing site mutant, the T252A mutation uncouples specificity, M336F/T252A double LeuRS mutant exhibited only slightly increased leucylation activity relative to the T252A single mutation); Escherichia coli [Zhai 2007]
- N152A (mutation in beta-subunit, the ratio of turnover-number to Km-value is 16% of the wild-type ratio); Aquifex aeolicus [Zheng 2004]
- N163A (mutation in beta-subunit, the ratio of turnover-number to Km-value is 2.4fold higher than the wild-type ratio); Aquifex aeolicus [Zheng 2004]
- N301A (activity similar to wild-type); Giardia intestinalis [Zhou 2009b]
- N807A (site-directed mutagenesis, the mutant shows similar activity compared to the wild-typ enzyme); Escherichia coli [Hsu 2006]
- N807A/N856A (site-directed mutagenesis, the mutant shows similar activity compared to the wild-typ enzyme); Escherichia coli [Hsu 2006]
- N856A (site-directed mutagenesis, the mutant shows increased activity compared to the wild-typ enzyme); Escherichia coli [Hsu 2006]
- N96A (site-directed mutagenesis, mutant steady-state leucine activation kinetics compared to the wild-type enzyme, overview); Pyrococcus horikoshii [Zhou 2010a]
- overexpression of the alpha and beta subunits of the Aquifex aeolicus enzyme and the C- and N-terminal parts of the Escherichia coli enzyme in Escherichia coli as monomeric and dimeric mutants, also mixed between the species, the heterodimeric mutants and the monomeric mutants containing the N-terminal-subpart of the enzyme show very low activity Escherichia coli; Escherichia coli [Zhao 2003]
- P242E (site-directed mutagenesis, the mutant shows altered kinetics and reduced catalytic efficiency in the aminoacylation reaction compared to the wild-type enzyme); Homo sapiens [Huang 2014]
- P247A (site-directed mutagenesis, the mutant shows altered kinetics and reduced catalytic efficiency in the aminoacylation reaction compared to the wild-type enzyme); Homo sapiens [Huang 2014]
- Q154A (site-directed mutagenesis, the mutant shows defects in leucine activation, mutant kinetics compared to the wild-type enzyme, overview); Giardia intestinalis [Zhou 2010a]
- Q234H (mutation in beta-subunit, the ratio of turnover-number to Km-value is identical to the wild-type ratio); Aquifex aeolicus [Zheng 2004]
- Q260stop (mutation in beta-subunit, the ratio of turnover-number to Km-value is 0.02% of the wild-type ratio); Aquifex aeolicus [Zheng 2004]
- Q529A (site-directed mutagenesis, the mutant shows altered kinetics, reduced catalytic efficiency in the aminoacylation reaction, and 70% reduced amino acid activation activity compared to the wild-type enzyme); Homo sapiens [Huang 2014]
- Q805A (site-directed mutagenesis, the mutant shows decreased activity compared to the wild-typ enzyme); Escherichia coli [Hsu 2006]
- Q805A/N807A (site-directed mutagenesis, the mutant shows decreased activity compared to the wild-typ enzyme); Escherichia coli [Hsu 2006]
- Q805A/N807A/N856A (site-directed mutagenesis, the mutant shows decreased activity compared to the wild-typ enzyme); Escherichia coli [Hsu 2006]
- Q915A (the mutant shows 99% activity compared to the wild type enzyme); Mycobacterium tuberculosis [Hu 2013]
- Q915K (the mutant shows 54% activity compared to the wild type enzyme); Mycobacterium tuberculosis [Hu 2013]
- R106A (site-directed mutagenesis, mutant steady-state leucine activation kinetics compared to the wild-type enzyme, overview); Pyrococcus horikoshii [Zhou 2010a]
- R185E (the mutation significantly enhances tRNA-dependent pre-transfer editing activity); Escherichia coli [Tan 2013]
- R236D (site-directed mutagenesis, the mutant shows altered kinetics, reduced catalytic efficiency in the aminoacylation reaction, and 30% reduced amino acid activation activity compared to the wild-type enzyme); Homo sapiens [Huang 2014]
- R249F (site-directed mutagenesis, editing site mutant, editing activity of Leu-tRNALeu is decreased); Escherichia coli [Zhai 2007]
- R249F/T252A (site-directed mutagenesis, editing site mutant, the T252A mutation uncouples specificity); Escherichia coli [Zhai 2007]
- R249T (site-directed mutagenesis, editing site mutant, the mutant shows increased activity with tRNALeu, but even higher activity with tRNAIle compared to the wild-type enzyme); Escherichia coli [Zhai 2007]
- R249T/D251W (site-directed mutagenesis, editing site mutant, the mutant shows decreased hydrolysis of mischarged Ile-tRNALeu compared to the wild type enzyme); Escherichia coli [Zhai 2007]
- R265A (site-directed mutagenesis, the mutant shows reduced activity and abolished post-transfer editing activity compared to the wild-type enzyme); Saccharomyces cerevisiae [Karkhanis 2006]

References:
[Chen 2001] Chen, J.F.; Li, T.; Wang, E.D.; Wang, Y.L. Effect of alanine-293 replacement on the activity, ATP binding, and editing of Escherichia coli leucyl-tRNA synthetase (2001), Biochemistry, 40, 1144-1149.
[Zhao 2003] Zhao, M.W.; Hao, R.; Chen, J.F.; Martin, F.; Eriani, G.; Wang, E.D. Enzymes assembled from Aquifex aeolicus and Escherichia coli leucyl-tRNA synthetases (2003), Biochemistry, 42, 7694-7700.
[Du 2003] Du, X.; Wang, E.D. E292 is important for the aminoacylation activity of Escherichia coli leucyl-tRNA synthetase (2003), J. Protein Chem., 22, 71-76.
[Lincecum 2003] Lincecum, T.L., Jr.; Tukalo, M.; Yaremchuk, A.; Mursinna, R.S.; Williams, A.M.; Sproat, B.S.; Van Den Eynde, W.; Link, A.; Van Calenbergh, S.; Grotli, M.; Martinis, S.A.; Cusack, S. Structural and mechanistic basis of pre- and posttransfer editing by leucyl-tRNA synthetase (2003), Mol. Cell, 11, 951-963.
[Fukunaga 2005] Fukunaga, R.; Yokoyama, S. Crystal structure of leucyl-tRNA synthetase from the archaeon Pyrococcus horikoshii reveals a novel editing domain orientation (2005), J. Mol. Biol., 346, 57-71.
[Zheng 2004] Zheng, Y.G.; Wei, H.; Ling, C.; Martin, F.; Eriani, G.; Wang, E.D. Two distinct domains of the beta subunit of Aquifex aeolicus leucyl-tRNA synthetase are involved in tRNA binding as revealed by a three-hybrid selection (2004), Nucleic Acids Res., 32, 3294-3303.
[Ma 2006] Ma, J.J.; Zhao, M.W.; Wang, E.D. Split leucine-specific domain of leucyl-tRNA synthetase from the hyperthermophilic bacterium Aquifex aeolicus (2006), Biochemistry, 45, 14809-14816.
[Zhai 2007] Zhai, Y.; Nawaz, M.H.; Lee, K.W.; Kirkbride, E.; Briggs, J.M.; Martinis, S.A. Modulation of substrate specificity within the amino acid editing site of leucyl-tRNA synthetase (2007), Biochemistry, 46, 3331-3337.
[Lue 2007] Lue, S.W.; Kelley, S.O. A single residue in leucyl-tRNA synthetase affecting amino acid specificity and tRNA aminoacylation (2007), Biochemistry, 46, 4466-4472.
[Betha 2007] Betha, A.K.; Williams, A.M.; Martinis, S.A. Isolated CP1 domain of Escherichia coli leucyl-tRNA synthetase is dependent on flanking hinge motifs for amino acid editing activity (2007), Biochemistry, 46, 6258-6267.
[Hsu 2006] Hsu, J.L.; Rho, S.B.; Vannella, K.M.; Martinis, S.A. Functional divergence of a unique C-terminal domain of leucyl-tRNA synthetase to accommodate its splicing and aminoacylation roles (2006), J. Biol. Chem., 281, 23075-23082.
[Karkhanis 2006] Karkhanis, V.A.; Boniecki, M.T.; Poruri, K.; Martinis, S.A. A viable amino acid editing activity in the leucyl-tRNA synthetase CP1-splicing domain is not required in the yeast mitochondria (2006), J. Biol. Chem., 281, 33217-33225.
[Yao 2008a] Yao, P.; Zhou, X.L.; He, R.; Xue, M.Q.; Zheng, Y.G.; Wang, Y.F.; Wang, E.D. Unique residues crucial for optimal editing in yeast cytoplasmic Leucyl-tRNA synthetase are revealed by using a novel knockout yeast strain (2008), J. Biol. Chem., 283, 22591-22600.
[Zhou 2008] Zhou, X.L.; Zhu, B.; Wang, E.D. The CP2 domain of leucyl-tRNA synthetase is crucial for amino acid activation and post-transfer editing (2008), J. Biol. Chem., 283, 36608-36616.
[Hsu 2008] Hsu, J.L.; Martinis, S.A. A flexible peptide tether controls accessibility of a unique C-terminal RNA-binding domain in Leucyl-tRNA synthetases (2008), J. Mol. Biol., 376, 482-491.
[Park 2008] Park, H.; Davidson, E.; King, M.P. Overexpressed mitochondrial leucyl-tRNA synthetase suppresses the A3243G mutation in the mitochondrial tRNA(Leu(UUR)) gene (2008), RNA, 14, 2407-2416.
[Zhou 2009b] Zhou, X.L.; Yao, P.; Ruan, L.L.; Zhu, B.; Luo, J.; Qu, L.H.; Wang, E.D. A unique insertion in the CP1 domain of Giardia lamblia leucyl-tRNA synthetase (2009), Biochemistry, 48, 1340-1347.
[Pang 2009] Pang, Y.L.; Martinis, S.A. A paradigm shift for the amino acid editing mechanism of human cytoplasmic leucyl-tRNA synthetase (2009), Biochemistry, 48, 8958-8964.
[Mascarenhas 2009] Mascarenhas, A.P.; Martinis, S.A. A glycine hinge for tRNA-dependent translocation of editing substrates to prevent errors by leucyl-tRNA synthetase (2009), FEBS Lett., 583, 3443-3447.
[Zhu 2009] Zhu, B.; Yao, P.; Tan, M.; Eriani, G.; Wang, E. tRNA-independent pretransfer editing by class I leucyl-tRNA synthetase (2009), J. Biol. Chem., 284, 3418-3424.
[Zhou 2010a] Zhou, X.L.; Wang, M.; Tan, M.; Huang, Q.; Eriani, G.; Wang, E.D. Functional characterization of leucine-specific domain 1 from eukaryal and archaeal leucyl-tRNA synthetases (2010), Biochem. J., 429, 505-513.
[Zhou 2010b] Zhou, X.L.; Tan, M.; Wang, M.; Chen, X.; Wang, E.D. Post-transfer editing by a eukaryotic leucyl-tRNA synthetase resistant to the broad-spectrum drug AN2690 (2010), Biochem. J., 430, 325-333.
[Chen 2011] Chen, X.; Ma, J.J.; Tan, M.; Yao, P.; Hu, Q.H.; Eriani, G.; Wang, E.D. Modular pathways for editing non-cognate amino acids by human cytoplasmic leucyl-tRNA synthetase (2011), Nucleic Acids Res., 39, 235-247.
[Tan 2013] Tan, M.; Zhu, B.; Liu, R.J.; Chen, X.; Zhou, X.L.; Wang, E.D. Interdomain communication modulates the tRNA-dependent pre-transfer editing of leucyl-tRNA synthetase (2013), Biochem. J., 449, 123-131.
[Hu 2013] Hu, Q.H.; Huang, Q.; Wang, E.D. Crucial role of the C-terminal domain of Mycobacterium tuberculosis leucyl-tRNA synthetase in aminoacylation and editing (2013), Nucleic Acids Res., 41, 1859-1872.
[Yan 2013] Yan, W.; Tan, M.; Eriani, G.; Wang, E.D. Leucine-specific domain modulates the aminoacylation and proofreading functional cycle of bacterial leucyl-tRNA synthetase (2013), Nucleic Acids Res., 41, 4988-4998.
[Yoon 2016] Yoon, M.S.; Son, K.; Arauz, E.; Han, J.M.; Kim, S.; Chen, J. Leucyl-tRNA synthetase activates Vps34 in amino acid-sensing mTORC1 signaling (2016), Cell Rep., 16, 1510-1517 .
[Yan 2015] Yan, W.; Ye, Q.; Tan, M.; Chen, X.; Eriani, G.; Wang, E.D. Modulation of aminoacylation and editing properties of leucyl-tRNA synthetase by a conserved structural module (2015), J. Biol. Chem., 290, 12256-12267 .
[Kumar 2015] Kumar, M.; Kumar, S.A.; Dimkovikj, A.; Baykal, L.N.; Banton, M.J.; Outlaw, M.M.; Polivka, K.E.; Hellmann-Whitaker, R.A. Zinc is the molecular switch that controls the catalytic cycle of bacterial leucyl-tRNA synthetase (2015), J. Inorg. Biochem., 142, 59-67 .
[Dulic 2018] Dulic, M.; Cvetesic, N.; Zivkovic, I.; Palencia, A.; Cusack, S.; Bertosa, B.; Gruic-Sovulj, I. Kinetic origin of substrate specificity in post-transfer editing by leucyl-tRNA synthetase (2018), J. Mol. Biol., 430, 1-16 .
[Huang 2014] Huang, Q.; Zhou, X.L.; Hu, Q.H.; Lei, H.Y.; Fang, Z.P.; Yao, P.; Wang, E.D. A bridge between the aminoacylation and editing domains of leucyl-tRNA synthetase is crucial for its synthetic activity (2014), RNA, 20, 1440-1450 .